Protein: NUMB (NUMB endocytic adaptor protein)
Species: Homo sapiens
Database: PhosphoSitePlus regulatory sites
Protein type: Cell development/differentiation
UniProt: P49757-3

Modified sites with a known effect (5):
- S7 phosphorylation: _MNKLRQsFRRKKDV | function: intracellular localization | process: endocytosis, induced; cell motility, induced | protein binding: AP2A1 (disrupted); PAR3 (induced); ITGB1 (disrupted) | PMID 17609107
- T102 phosphorylation: LRVVDEKtKDLIVDQ | domain PID | function: activity, induced; intracellular localization | process: endocytosis, altered | PMID 18657069
- S265 phosphorylation: EQLARQGsFRGFPAL | domain NumbF | function: molecular association, regulation; intracellular localization | process: endocytosis, inhibited | protein binding: AP2A1 (disrupted); CDH1 (disrupted); CTNND1 (disrupted) | PMID 21775625
- S284 phosphorylation: SPFKRQLsLRINELP | domain NumbF | function: molecular association, regulation; intracellular localization | process: endocytosis, inhibited | protein binding: AP2A1 (disrupted); CDH1 (disrupted); CTNND1 (disrupted) | PMID 21775625
- S413 phosphorylation: KEIAATCsGTEWGQS | process: carcinogenesis, induced; translation, altered; cell motility, induced | PMID 38184733
